Text mining of the figure suggests these Homo sapiens genes: NPR1

Caption: Molecular links between sphingolipid metabolism and the salicylic acid (SA) signaling pathway. De novo biosynthesis of sphingolipids starts in the endoplasmic reticulum (ER) and ends in the Golgi apparatus (GA) with the biosynthesis of complex sphingolipids. The diagram highlights mutations or silencing events in Arabidopsis and Nicotiana that result in loss or reduced function of genes involved in sphingolipid metabolism (blue boxes) or sphingolipid modification or transport (pink ovals) and their effect on SA accumulation and/or signaling as a consequence of the accumulation of long-chain base (LCBs), and/or ceramide (see Table ). Also illustrated is the inhibition of the ceramide synthase by sphinganine analog mycotoxin (SAMs; red) that additionally contributes to LCB accumulation and SA pathway activation through pathogenesis-related (PR1) gene 1 expression. Several signaling molecules are candidates connecting sphingolipid metabolism and SA signaling (green boxes). MITOGEN-ACTIVATED PROTEIN KINASE 6 (MPK6) may act in a feedback loop between the two pathways. Solid arrows indicate biosynthetic steps, while dashed arrows indicate modification of LCBs and ceramide. Blue arrows denote proposed steps of convergence between the two pathways.
Paper: Deciphering the link between salicylic acid signaling and sphingolipid metabolism. Diana Sánchez-Rangel, et al. Front Plant Sci. 2015;6:125. PMC4353297, F1
Pathway figure: Molecular links between sphingolipid metabolism and the salicylic acid (SA) signaling pathway
